Heme-containing proteins
Homo sapiens, MitoCarta3.0 (Rath et al. 2021, PMID:33174596)

Parent terms: is a Metals and cofactors

Members (13):
- CYP27A1 (cytochrome P450 family 27 subfamily A member 1): (inner membrane)
- CYCS (cytochrome c, somatic): (intermembrane space)
- CYB5B (cytochrome b5 type B): (outer membrane)
- CYP27B1 (cytochrome P450 family 27 subfamily B member 1): (inner membrane)
- CYP11B2 (cytochrome P450 family 11 subfamily B member 2): (inner membrane)
- MT-CYB (mitochondrially encoded cytochrome b): (inner membrane)
- CYP11A1 (cytochrome P450 family 11 subfamily A member 1): (inner membrane)
- CYP24A1 (cytochrome P450 family 24 subfamily A member 1): (inner membrane)
- MT-CO1 (mitochondrially encoded cytochrome c oxidase I): (inner membrane)
- SDHD (succinate dehydrogenase complex subunit D): (inner membrane)
- SDHC (succinate dehydrogenase complex subunit C): (inner membrane)
- CYC1 (cytochrome c1): (inner membrane)
- CYP11B1 (cytochrome P450 family 11 subfamily B member 1): (inner membrane)
